Organism: Chlorobium chlorochromatii (strain CaD3)

Sub-pathway: L-valine from pyruvate
Step 2 of 4: Ketol-acid reductoisomerase (NADP(+)), gene ilvC (Cag_1902), UniProt Q3APC3, EC 1.1.1.86
  (2R)-2,3-dihydroxy-3-methylbutanoate + NADP(+) = (2S)-2-acetolactate + NADPH + H(+) [RHEA:22068]
  (2R,3R)-2,3-dihydroxy-3-methylpentanoate + NADP(+) = (S)-2-ethyl-2-hydroxy-3-oxobutanoate + NADPH + H(+) [RHEA:13493]
  Cofactors: Mg(2+)
  Function: Involved in the biosynthesis of branched-chain amino acids (BCAA). Catalyzes an alkyl-migration followed by a ketol-acid reduction of (S)-2-acetolactate (S2AL) to yield (R)-2,3-dihydroxy-isovalerate. In the isomerase reaction, S2AL is rearranged via a Mg-dependent methyl migration to produce 3-hydroxy-3-methyl-2-ketobutyrate (HMKB). In the reductase reaction, this 2-ketoacid undergoes a metal-dependent reduction by NADPH to yield (R)-2,3-dihydroxy-isovalerate.
  Evidence for the pathway: by sequence model
Step 3 of 4: Dihydroxy-acid dehydratase, gene ilvD (Cag_1906), UniProt Q3APB9, EC 4.2.1.9
  (2R)-2,3-dihydroxy-3-methylbutanoate => 3-methyl-2-oxobutanoate + H2O [RHEA:24809]
  (2R,3R)-2,3-dihydroxy-3-methylpentanoate => (S)-3-methyl-2-oxopentanoate + H2O [RHEA:27694]
  Cofactors: [2Fe-2S] cluster, Mg(2+)
  Function: Functions in the biosynthesis of branched-chain amino acids. Catalyzes the dehydration of (2R,3R)-2,3-dihydroxy-3-methylpentanoate (2,3-dihydroxy-3-methylvalerate) into 2-oxo-3-methylpentanoate (2-oxo-3-methylvalerate) and of (2R)-2,3-dihydroxy-3-methylbutanoate (2,3-dihydroxyisovalerate) into 2-oxo-3-methylbutanoate (2-oxoisovalerate), the penultimate precursor to L-isoleucine and L-valine, respectively.
  Evidence for the pathway: by sequence model

Pathway: L-valine biosynthesis (amino-acid biosynthesis) in Chlorobium chlorochromatii (strain CaD3).
